Causal activity model. Organism: Danio rerio.

1. activity of chm [mutant phenotype: PMID 37759997]
   is causally upstream of or within regulation of response to endoplasmic reticulum stress [mutant phenotype: PMID 37759997]

2. activity of chm [mutant phenotype: PMID 37759997]
   is causally upstream of or within regulation of cellular response to oxidative stress [mutant phenotype: PMID 37759997]

Gene products: chm

Model: Regulation of response to endoplasmic reticulum stress enabled by chm Drer